Pathway figure: Pathogenesis of Cardiac Fibrosis: A Review of Recent Progress
Paper: The Pathogenesis of Cardiac Fibrosis: A Review of Recent Progress. Kazuaki Maruyama, et al. Int J Mol Sci. 2022 Mar;23(5):2617. PMC8910720, F3
Candidate Homo sapiens genes, from OCR of the figure and alias matching: TBR1, SMAD2, SMAD3, RHO, SMAD7, SMAD6, SMAD4, TNC
Candidate Mus musculus genes, from OCR of the figure and alias matching: Tbr1, Smad2, Smad3, Rho, Smad7, Smad6, Smad4, Tnc

Caption: TGF-β signaling in cardiac fibrosis. TGF-β could induce the signal transduction via the canonical (SMAD-dependent) and non-canonical (SMAD-independent) pathways. In the canonical pathway, TGF-β1 binds to and causes heterodimerization of TGF-β receptor type 1 (TβRI, also known as activin-like kinase (ALK) 5) and the type II receptor (TβRII), leading to the phosphorylation of SMAD2/SMAD3, which subsequently form a complex with SMAD4 and translocate into the nucleus, acting as a transcriptional factor to regulate the fibrotic gene expression (e.g., αSMA, collagen I, III or TNC). SMAD6/7 are inhibitory SMADs to inhibit transcription of SMAD2 and SMAD3. In canonical pathways, TGF-β1 can also induce SMAD-independent noncanonical signaling that involves several mitogen-activated protein kinases, including extracellular signal-regulated kinase (Erk), c-Jun-N-terminal kinase (JNK), TGF-β-activated kinase 1 (TAK1), Rho family of small GTPase, and p38 MAPK pathways.
